Stress proteins in crosstalk with cytoplasmic PRR signaling
Cellular stress response and innate immune signaling: integrating pathways in host defense and inflammation. Sujatha Muralidharan, et al. J Leukoc Biol. 2013 Dec;94(6):1167-1184. PMC3828604, F3

Activation of cytoplasmic RLRs by viral RNA leads to IRF3- and -7-mediated induction of type I IFNs via the IPS-1–TRAF3–TBK1 pathway. DNA-PK, a DDR protein, can also act as a cytoplasmic PRR to induce expression of type I IFNs. IPS-1-activated RIP-1 also induces the expression of proinflammatory cytokines by activating the NF-κB pathway. The recognition of bacterial peptidoglycans by the NLRs Nod1 and -2 upregulates the expression of proinflammatory cytokines via activation of NF-κB and MKK pathways. Cytoplasmic NLRPs induce activation of inflammasomes via ASC and caspases and is essential for processing of procytokines into their active forms. The crosstalk of stress proteins generated by oxidative stress (yellow), heat shock response (green), UPR (blue), DDR (pink) and cytoplasmic PRR signaling is illustrated. →, stimulation; ↔, direct interaction; ⫞, inhibition.

Text mining of the figure suggests these Homo sapiens genes: NOD1, NOD2, TRAF3, MKKS, TBK1, ATF4, IRF3, IRF7
